EC 2.6.1.125: L-arginine:2-oxoglutarate transaminase

Reaction catalysed:
- L-arginine + 2-oxoglutarate = 5-guanidino-2-oxopentanoate + L-glutamate
Other names: arginine-alpha-ketoglutarate transaminase
Comments:
- Requires pyridoxal 5'-phosphate.
- The enzyme, characterized from several bacterial species, is known to participate in L-arginine degradation and in the biosynthesis of the rare amino acid (3R)-3-methyl-L-arginine.
- The enzyme from Streptomyces arginensis also catalyzes the activity of EC 2.6.1.126.
Class: Transferases (EC 2.-.-.-) > Transferring nitrogenous groups (EC 2.6.-.-) > Transaminases (EC 2.6.1.-)
Rhea reactions: L-arginine + 2-oxoglutarate = 5-guanidino-2-oxopentanoate + L-glutamate (RHEA:78819)
Cofactors recorded on its proteins: pyridoxal 5'-phosphate (1)
Pathways recorded on its proteins:
- Antibiotic biosynthesis (1)

Swiss-Prot proteins (1 in 1 organisms):
- Streptomyces arginensis: argM (M1T1K4)
